Signed signalling graph, receptors to effectors. Organism: Homo sapiens.

SPDYE2B (any of SPDYE2B, SPDYE18, SPDYE11, SPDYE16, SPDYE17, SPDYA, SPDYE1, SPDYC, SPDYE4, SPDYE3, SPDYE2, SPDYE5, SPDYE6) activates (+) CDK2; CDK1
CDK1 activates (+) Mitosis
CDK2 activates (+) Mitosis
AKT3 (any of AKT3, AKT1, AKT2) activates (+) PDE3B
PDE3B inhibits (-) PRKACA
IGF1 activates (+) IGF1R
PLK1 activates (+) CDC25A
CDC25A (any of CDC25A, CDC25B, CDC25C) activates (+) CDK1
HSP90AA1 (any of HSP90AA1, HSP90AB1) activates (+) MOS
MOS activates (+) MAP2K1
MAP2K1 activates (+) MAPK1
MAPK1 (any of MAPK1, MAPK3) activates (+) RPS6KA6
RPS6KA6 (any of RPS6KA6, RPS6KA1, RPS6KA2, RPS6KA3) activates (+) BUB1
RPS6KA6 (any of RPS6KA6, RPS6KA1, RPS6KA2, RPS6KA3) inhibits (-) PKMYT1
PKMYT1 inhibits (-) CDK1
BUB1 activates (+) MAD2L2
MAD2L2 (any of MAD2L2, MAD2L1, MAD1L1) inhibits (-) FZR1
FZR1 activates (+) ANAPC10
ANAPC10 (any of ANAPC10, CDC26, ANAPC13, ANAPC2, ANAPC4, ANAPC5, ANAPC7, ANAPC11, ANAPC1, CDC23, CDC16, CDC27) activates (+) Mitosis / Cell division
GNAI1 (any of GNAI1, GNAI2, GNAI3) inhibits (-) ADCY1
ADCY1 (any of ADCY1, ADCY2, ADCY3, ADCY5, ADCY6, ADCY7, ADCY8, ADCY9, ADCY4) activates (+) PRKACA
PRKACA (any of PRKACA, PRKACB, PRKACG) activates (+) Angiogenesis
INS activates (+) IGF1R
IGF1R activates (+) KRAS
KRAS activates (+) ARAF
progesterone activates (+) PGR
PGR activates (+) MAPK14; PIK3R5
PIK3R5 (any of PIK3R5, PIK3CA, PIK3CB, PIK3CD, PIK3CG, PIK3R1, PIK3R2, PIK3R3) activates (+) Angiogenesis / Endocytosis / Chemotaxis / Stress response
MAPK14 (any of MAPK14, MAPK8, MAPK11, MAPK9, MAPK10, MAPK13, MAPK12) activates (+) Stress response / Biological rhythms / Cell cycle

Genes (89): ADCY1, ADCY2, ADCY3, ADCY4, ADCY5, ADCY6, ADCY7, ADCY8, ADCY9, AKT1, AKT2, AKT3, ANAPC1, ANAPC10, ANAPC11, ANAPC13, ANAPC2, ANAPC4, ANAPC5, ANAPC7, ARAF, BRAF, BUB1, CDC16, CDC23, CDC25A, CDC25B, CDC25C, CDC26, CDC27, CDK1, CDK2, FZR1, GNAI1, GNAI2, GNAI3, HSP90AA1, HSP90AB1, IGF1, IGF1R, INS, KRAS, MAD1L1, MAD2L1, MAD2L2, MAP2K1, MAPK1, MAPK10, MAPK11, MAPK12, MAPK13, MAPK14, MAPK3, MAPK8, MAPK9, MOS, PDE3B, PGR, PIK3CA, PIK3CB, PIK3CD, PIK3CG, PIK3R1, PIK3R2, PIK3R3, PIK3R5, PKMYT1, PLK1, PRKACA, PRKACB, PRKACG, RAF1, RPS6KA1, RPS6KA2, RPS6KA3, RPS6KA6, SPDYA, SPDYC, SPDYE1, SPDYE11, SPDYE16, SPDYE17, SPDYE18, SPDYE2, SPDYE2B, SPDYE3, SPDYE4, SPDYE5, SPDYE6

Pathway: Progesterone-mediated oocyte maturation